MNXR202454: reaction in the MetaNetX namespace

Reaction: 2 reduced [adrenodoxin] + 19-hydroxy-11-deoxycorticosterone + O2 = 2 oxidized [adrenodoxin] + 19-oxo-11-deoxycorticosterone + 2 H2O
Not balanced or not checked.
Compounds:
- reduced [adrenodoxin] (MNXM1091352; rheaG:9998)
- 19-hydroxy-11-deoxycorticosterone (MNXM1379408; chebi:195167), C21H30O4, charge 0, SMILES C[C@]12CC[C@H]3[C@@H](CCC4=CC(=O)CC[C@@]43CO)[C@@H]1CC[C@@H]2C(=O)CO
- O2 (MNXM735438; chebi:15379), O2, charge 0, SMILES O=O
- oxidized [adrenodoxin] (MNXM1091353; rheaG:9999)
- 19-oxo-11-deoxycorticosterone (MNXM1369155; chebi:174650), C21H28O4, charge 0, SMILES C[C@]12CC[C@H]3[C@@H](CCC4=CC(=O)CC[C@@]43C=O)[C@@H]1CC[C@@H]2C(=O)CO
- H2O (WATER; mnx:WATER), H2O, charge 0, SMILES [H]O[H]

The same reaction in each source database:
- Rhea 76439: 19-hydroxy-11-deoxycorticosterone + 2 reduced [adrenodoxin] + O2 + 2 H(+) = 19-oxo-11-deoxycorticosterone + 2 oxidized [adrenodoxin] + 2 H2O
